Organism: Homo sapiens
Source: miRTarBase
Content: experimentally tested microRNA to target interactions; genes are those of the organism named

Repressed targets with strong evidence (9):
- PTEN (phosphatase and tensin homolog): Luciferase reporter assay, qRT-PCR, Western blot (site GACCCAGGTCCAGATGAAGCT); qRT-PCR, Luciferase reporter assay, Western blot; Immunohistochemistry, Luciferase reporter assay, qRT-PCR, Western blot (site 5'CACAUCCUACCCCUUUGCACUUG3', 5'UUUGAAGAUUUAUGAUGCACUUA3'); PMID 22262409, 24752803, 26708293
- ELAVL1 (ELAV like RNA binding protein 1): qRT-PCR, Western blot (site CCTCCTCCGGCTGGTGCATTTT, TTAACCTCTGAGAGTCTGCGCT); PMID 19088191
- TIMP1 (TIMP metallopeptidase inhibitor 1): Luciferase reporter assay, qRT-PCR, Western blot; PMID 22262409
- CDKN1A (cyclin dependent kinase inhibitor 1A): Luciferase reporter assay, qRT-PCR, Western blot (site GACCCAGGTCCAGATGAAGCT, AAGACCATGTGGACCTGTCA); qRT-PCR, Luciferase reporter assay, Western blot; PMID 22262409, 24752803
- FOXF2 (forkhead box F2): Luciferase reporter assay, qRT-PCR, Western blot (site 5'AAAGGAGGAUAUAUUUGCACUUA3', 5'AAAGGAGGAUAUAUUAGGAGUAA3'); PMID 26693396
- YES1 (YES proto-oncogene 1, Src family tyrosine kinase): Immunoblot, Luciferase reporter assay, qRT-PCR; PMID 21274007
- DICER1 (dicer 1, ribonuclease III): Immunoblot, Luciferase reporter assay, qRT-PCR; PMID 21274007
- STAT3 (signal transducer and activator of transcription 3): Luciferase reporter assay, qRT-PCR, Western blot (site ACAUACUCCUGGCAUUGCACUUU, ACAUACUCCUGGCAUACGUGAAU); PMID 26970980
- RB1 (RB transcriptional corepressor 1): qRT-PCR, Luciferase reporter assay, Western blot; PMID 24752803

Weak evidence from HITS-CLIP, PMID 19536157 (14):
RFXAP, CDCA4, TMTC1, CHERP, KLRD1, IGF2R, MED8, KBTBD6, FAM114A1, IFT54, FKTN, C3orf18, IFNLR1, MOCS2

Weak evidence from HITS-CLIP, PMID 21572407 (1):
- ARHGAP42 (Rho GTPase activating protein 42)

Weak evidence from HITS-CLIP, PMID 23313552 (4):
- CEMIP2 (cell migration inducing hyaluronidase 2)
- KLF10 (KLF transcription factor 10)
- PRPF4 (pre-mRNA splicing tri-snRNP complex factor PRPF4)
- PURB (purine rich element binding protein B)

Weak evidence from HITS-CLIP, PMID 23824327 (8):
ATAT1, CBX8, ESR1, GRK3, PTPN9, SEC23B, SLC35H1, USP32

Weak evidence from PAR-CLIP, HITS-CLIP, PMID 21572407 (2):
KLHL21 ACSL4

Weak evidence from PAR-CLIP, PMID 20371350 (25):
ZBTB37, KCNB1, ZNF35, PRRG4, PSD3, SCAMP2, LIMA1, POU2F1, NR2F2, TMEM109, RUNX3, BICD2, CCDC137, CLIP4, RACGAP1, LRPAP1, MIMS1, ZNF70, SESN3, KBTBD2, TSKU, CCDC71L, CEP43, NKIRAS1, ASB6

Weak evidence from PAR-CLIP, PMID 21572407 (72):
- DYNC1LI2 (dynein cytoplasmic 1 light intermediate chain 2)
- SLC5A3 (solute carrier family 5 member 3)
- STK11IP (serine/threonine kinase 11 interacting protein)
- ZBTB18 (zinc finger and BTB domain containing 18)
- ENPP5 (ectonucleotide pyrophosphatase/phosphodiesterase family member 5)
- TCF7L2 (transcription factor 7 like 2)
- HOXB3 (homeobox B3)
- RDH11 (retinol dehydrogenase 11)
- MAVS (mitochondrial antiviral signaling protein)
- HSPA13 (heat shock protein family A (Hsp70) member 13)
- IPMK (inositol polyphosphate multikinase)
- LIN52 (lin-52 DREAM MuvB core complex component)
- KATNAL1 (katanin catalytic subunit A1 like 1)
- RPF2 (ribosome production factor 2 homolog)
- GDF11 (growth differentiation factor 11)
- HABP4 (hyaluronan binding protein 4)
- WASL (WASP like actin nucleation promoting factor)
- MECP2 (methyl-CpG binding protein 2)
- EPHA4 (EPH receptor A4)
- FRS2 (fibroblast growth factor receptor substrate 2)
- FICD (FIC domain protein adenylyltransferase)
- CFL2 (cofilin 2)
- TFAP4 (transcription factor AP-4)
- ENPP4 (ectonucleotide pyrophosphatase/phosphodiesterase 4)
- LCLAT1 (lysocardiolipin acyltransferase 1)
- TMEM200C (transmembrane protein 200C)
- DNAJC28 (DnaJ heat shock protein family (Hsp40) member C28)
- ARHGAP12 (Rho GTPase activating protein 12)
- TGFBR2 (transforming growth factor beta receptor 2)
- SAMD8 (sterile alpha motif domain containing 8)
- CERCAM (cerebral endothelial cell adhesion molecule)
- SKA2 (spindle and kinetochore associated complex subunit 2)
- SMOC1 (SPARC related modular calcium binding 1)
- FANCM (FA complementation group M)
- UEVLD (UEV and lactate/malate dehyrogenase domains)
- MOSMO (modulator of smoothened)
- GNPTAB (N-acetylglucosamine-1-phosphate transferase subunits alpha and beta)
- PVR (PVR cell adhesion molecule)
- EGLN3 (egl-9 family hypoxia inducible factor 3)
- MCC (MCC regulator of Wnt signaling pathway)
- FCHO2 (FCH and mu domain containing endocytic adaptor 2)
- GLCE (glucuronic acid epimerase)
- RAP2C (RAP2C, member of RAS oncogene family)
- FJX1 (four-jointed box kinase 1)
- CHEK2 (checkpoint kinase 2)
- PPP6R3 (protein phosphatase 6 regulatory subunit 3)
- MFF (mitochondrial fission factor)
- MSMO1 (methylsterol monooxygenase 1)
- POGZ (pogo transposable element derived with ZNF domain)
- DCTPP1 (dCTP pyrophosphatase 1)
- RPS6KA5 (ribosomal protein S6 kinase A5)
- SOCS7 (suppressor of cytokine signaling 7)
- RAB10 (RAB10, member RAS oncogene family)
- CDC50A (cell division cycle 50 P4-ATPase accessory subunit A)
- MBNL3 (muscleblind like splicing regulator 3)
- TPRG1L (tumor protein p63 regulated 1 like)
- SATB2 (SATB homeobox 2)
- GATA6 (GATA binding protein 6)
- RLIM (ring finger protein, LIM domain interacting)
- WIPF2 (WAS/WASL interacting protein family member 2)
- ZNF224 (zinc finger protein 224)
- FEM1B (fem-1 homolog B)
- TNFRSF21 (TNF receptor superfamily member 21)
- ZNF681 (zinc finger protein 681)
- REEP3 (receptor accessory protein 3)
- EFCAB14 (EF-hand calcium binding domain 14)
- CSDE1 (cold shock domain containing E1)
- ZNF107 (zinc finger protein 107)
- DAD1 (defender against cell death 1)
- DNAJB14 (DnaJ heat shock protein family (Hsp40) member B14)
- UBXN2A (UBX domain protein 2A)
- SLC25A44 (solute carrier family 25 member 44)

Weak evidence from PAR-CLIP, PMID 22012620 (47):
- PLEKHB2 (pleckstrin homology domain containing B2)
- RPRD2 (regulation of nuclear pre-mRNA domain containing 2)
- PAK2 (p21 (RAC1) activated kinase 2)
- GALNT3 (polypeptide N-acetylgalactosaminyltransferase 3)
- KREMEN1 (kringle containing transmembrane protein 1)
- SAMTOR (S-adenosylmethionine sensor upstream of mTORC1)
- CCND2 (cyclin D2)
- CLCN3 (Cl-/H+ antiporter 3)
- CCSAP (centriole, cilia and spindle associated protein)
- KMT2B (lysine methyltransferase 2B)
- NHSL2 (NHS like 2)
- IRF2 (interferon regulatory factor 2)
- MAP1B (microtubule associated protein 1B)
- ELAVL2 (ELAV like RNA binding protein 2)
- ADARB2 (adenosine deaminase RNA specific B2 (inactive))
- HAS3 (hyaluronan synthase 3)
- ETNK1 (ethanolamine kinase 1)
- EEIG2 (EEIG family member 2)
- RASGEF1A (RasGEF domain family member 1A)
- DPP8 (dipeptidyl peptidase 8)
- HADHB (hydroxyacyl-CoA dehydrogenase trifunctional multienzyme complex subunit beta)
- SLC12A7 (solute carrier family 12 member 7)
- HIVEP2 (HIVEP zinc finger 2)
- SALL3 (spalt like transcription factor 3)
- ATP6V1C1 (ATPase H+ transporting V1 subunit C1)
- RAG1 (recombination activating 1)
- PALS1 (protein associated with LIN7 1, MAGUK p55 family member)
- MBNL1 (muscleblind like splicing regulator 1)
- ARL10 (ARF like GTPase 10)
- PIGA (phosphatidylinositol glycan anchor biosynthesis class A)
- INO80D (INO80 complex subunit D)
- PER1 (period circadian regulator 1)
- CLEC12B (C-type lectin domain family 12 member B)
- DNAJB6 (DnaJ heat shock protein family (Hsp40) member B6)
- PEX13 (peroxisomal biogenesis factor 13)
- CUL3 (cullin 3)
- U2SURP (U2 snRNP associated SURP domain containing)
- DPYSL2 (dihydropyrimidinase like 2)
- ATMIN (ATM interactor)
- RABGAP1 (RAB GTPase activating protein 1)
- SLAIN2 (SLAIN family member 2)
- LEFTY1 (left-right determination factor 1)
- TMEM196 (transmembrane protein 196)
- BRI3BP (BRI3 binding protein)
- ICMT (isoprenylcysteine carboxyl methyltransferase)
- BTG1 (BTG anti-proliferation factor 1)
- MCUR1 (mitochondrial calcium uniporter regulator 1)

Weak evidence from PAR-CLIP, PMID 22100165 (5):
- CDADC1 (cytidine and dCMP deaminase domain containing 1)
- WNK3 (WNK lysine deficient protein kinase 3)
- PRNP (prion protein (Kanno blood group))
- FAM9C (family with sequence similarity 9 member C)
- MACIR (macrophage immunometabolism regulator)

Weak evidence from PAR-CLIP, PMID 22291592 (2):
- DDR2 (discoidin domain receptor tyrosine kinase 2)
- SNX5 (sorting nexin 5)

Weak evidence from PAR-CLIP, PMID 23446348 (43):
BNIP2, BTG3, CENPQ, CEP97, CLIC4, CMPK1, CREBRF, EPS15L1, FNBP1L, IFNAR2, KIF23, KLHL36, LZIC, MCM7, MFAP2, NABP1, NACC2, NAGK, NIBAN1, NIPA1, NR2C2, NUFIP2, PARP1, PCLAF, PHTF2,
PKNOX1, POLR1B, PPIG, PRKAA1, QKI, RAN, RBM20, RPP14, RRAGD, SEPTIN2, SMAD4, SRSF2, TMEM242, UBN2, ZNF202, ZNF317, ZNF417, ZNFX1

Weak evidence from PAR-CLIP, PMID 23592263 (75):
- DAZAP2 (DAZ associated protein 2)
- KCTD10 (potassium channel tetramerization domain containing 10)
- NR1D2 (nuclear receptor subfamily 1 group D member 2)
- RPS27A (ribosomal protein S27a)
- PDGFB (platelet derived growth factor subunit B)
- KLHL28 (kelch like family member 28)
- MAPKBP1 (mitogen-activated protein kinase binding protein 1)
- SLC30A1 (solute carrier family 30 member 1)
- HBP1 (HMG-box transcription factor 1)
- ZDHHC20 (zDHHC palmitoyltransferase 20)
- ANKRD50 (ankyrin repeat domain 50)
- ARHGAP1 (Rho GTPase activating protein 1)
- FZD6 (frizzled class receptor 6)
- EMSY (EMSY transcriptional repressor, BRCA2 interacting)
- HMGB3 (high mobility group box 3)
- UBTF (upstream binding transcription factor)
- LDLR (low density lipoprotein receptor)
- DLG5 (discs large MAGUK scaffold protein 5)
- MIGA2 (mitoguardin 2)
- TAX1BP1 (Tax1 binding protein 1)
- CASP2 (caspase 2)
- NTN1 (netrin 1)
- ANKH (ANKH inorganic pyrophosphate transport regulator)
- ZBTB34 (zinc finger and BTB domain containing 34)
- ARID4B (AT-rich interaction domain 4B)
- NFIB (nuclear factor I B)
- MLLT1 (MLLT1 super elongation complex subunit)
- SOX4 (SRY-box transcription factor 4)
- ZNF652 (zinc finger protein 652)
- TAOK1 (TAO kinase 1)
- GPR157 (G protein-coupled receptor 157)
- F3 (coagulation factor III, tissue factor)
- PXK (PX domain containing serine/threonine kinase like)
- HSPA8 (heat shock protein family A (Hsp70) member 8)
- BLCAP (BLCAP apoptosis inducing factor)
- MPLKIP (M-phase specific PLK1 interacting protein)
- APH1A (aph-1A gamma-secretase subunit)
- SPTY2D1 (SPT2 chromatin protein domain containing 1)
- MAP3K2 (mitogen-activated protein kinase kinase kinase 2)
- FOXQ1 (forkhead box Q1)
- MPDU1 (mannose-P-dolichol utilization defect 1)
- CSNK1A1 (casein kinase 1 alpha 1)
- ADAR (adenosine deaminase RNA specific)
- NIN (ninein)
- BBX (BBX high mobility group box domain containing)
- MARK2 (microtubule affinity regulating kinase 2)
- KIF13A (kinesin family member 13A)
- BTF3L4 (basic transcription factor 3 like 4)
- FBXL5 (F-box and leucine rich repeat protein 5)
- GNS (glucosamine (N-acetyl)-6-sulfatase)
- ZBTB5 (zinc finger and BTB domain containing 5)
- CAPRIN2 (caprin family member 2)
- NETO2 (neuropilin and tolloid like 2)
- SHOC2 (SHOC2 leucine rich repeat scaffold protein)
- LAPTM4A (lysosomal protein transmembrane 4 alpha)
- TFAM (transcription factor A, mitochondrial)
- STX6 (syntaxin 6)
- CNOT4 (CCR4-NOT transcription complex subunit 4)
- PITPNA (phosphatidylinositol transfer protein alpha)
- SEMA7A (semaphorin 7A (JohnMiltonHagen blood group))
- PDRG1 (p53 and DNA damage regulated 1)
- PAQR5 (progestin and adipoQ receptor family member 5)
- TSG101 (tumor susceptibility 101)
- RAB5B (RAB5B, member RAS oncogene family)
- CNOT6L (CCR4-NOT transcription complex subunit 6 like)
- ZFYVE9 (zinc finger FYVE-type containing 9)
- NRBP1 (nuclear receptor binding protein 1)
- TRIP10 (thyroid hormone receptor interactor 10)
- MIDN (midnolin)
- COX10 (cytochrome c oxidase assembly factor heme A:farnesyltransferase COX10)
- NFAT5 (nuclear factor of activated T cells 5)
- ATL3 (atlastin GTPase 3)
- ANKRD33B (ankyrin repeat domain 33B)
- LASP1 (LIM and SH3 protein 1)
- SGMS1 (sphingomyelin synthase 1)

Weak evidence from PAR-CLIP, PMID 24398324 (17):
- C3orf38 (chromosome 3 open reading frame 38)
- CAMSAP2 (calmodulin regulated spectrin associated protein family member 2)
- DNAJB9 (DnaJ heat shock protein family (Hsp40) member B9)
- GALNT4 (polypeptide N-acetylgalactosaminyltransferase 4)
- KIAA1191 (KIAA1191)
- LAMTOR1 (late endosomal/lysosomal adaptor, MAPK and MTOR activator 1)
- MAP7 (microtubule associated protein 7)
- MAPK1 (mitogen-activated protein kinase 1)
- MAPRE3 (microtubule associated protein RP/EB family member 3)
- POC1B-GALNT4 (POC1B-GALNT4 readthrough)
- PPP1R15B (protein phosphatase 1 regulatory subunit 15B)
- PTPN4 (protein tyrosine phosphatase non-receptor type 4)
- RBBP6 (RB binding protein 6, ubiquitin ligase)
- SKIL (SKI like proto-oncogene)
- TMEM127 (transmembrane protein 127)
- TRIM37 (tripartite motif containing 37)
- ZBTB4 (zinc finger and BTB domain containing 4)

Weak evidence from PAR-CLIP, PMID 26701625 (14):
TNFRSF10B, PKMYT1, SLCO5A1, KLHDC10, EREG, COX6C, NBL1, DCBLD2, MICOS10-NBL1, UBC, CELF1, KLHL8, KDM6B, SEC16A

Weak evidence from PAR-CLIP, PMID 27292025 (11):
HNRNPUL1, STX3, ATP6V0E1, NDUFAF3, VAMP3, GRB10, LRCH3, SACK1F, LIMK1, PRR5-ARHGAP8, ABHD12

microRNA: hsa-miR-519a-3p
